Causal activity model. Organism: Saccharomyces cerevisiae S288C.

1. intracellularly gated calcium channel activity, enabled by CSG2 [direct assay: PMID 37349354]
   occurs in: endoplasmic reticulum membrane [PMID 37349354, PMID 7854312]
   part of: release of sequestered calcium ion into cytosol by endoplasmic reticulum (part of endoplasmic reticulum calcium ion homeostasis) [PMID 37349354]

Gene products: CSG2

Model: CSG2 is an ER membrane localized calcium-release channel involved in calcium release as part of calcium ion homeostasis